Pathways and key enzymes targeted for the development ofB
Development of attenuated live vaccine candidates against swine brucellosis in a non-zoonotic B. suis biovar 2 background. Beatriz Aragón-Aranda, et al. Vet Res. 2020;51:92. PMC7376850, F1

Pathways and key enzymes targeted for the development ofB. suisvaccines. Schematic representation of Brucella (A) LPS biosynthesis steps that occur at both sides of the inner membrane (IM), B LPS core, and C central carbon metabolism. The proteins corresponding to the mutants investigated are indicated with arrows. WbkF, bactoprenol (BctPP, Bactoprenol-P-P) primase for O-chain polymerization; Wzm/Wzt, O-chain translocation ABC transport system; WadA, core glycosyltransferase that incorporates the terminal glucose (Glc) linking the core to the two O-chain mannoses (Man) of the proximal section of the N-formyl-perosamine (NF-per) polysaccharide; Pgm, phosphoglucomutase necessary for the synthesis of the UPD-glucose used by WadA; WadB, WadC and WadD, glycosyltransferases involved in the incorporation of glucosamine (GlcN) and Man to the core-lateral branch; Kdo, 3-deoxy-d-manno-octulosonic acid; Quin, quinovosamine. WboA, WboB, WbkA and WbkE, O-chain glycosyltransferases. F1,6bP, fructose-1,6-bisphosphate; DHAP, dihydroxyacetone-phosphate; GAP, glyceraldehyde-3-phosphate; PEP, phosphoenolpyruvate; PYR, pyruvate; AcCoA, acetyl-CoA; PckA, phosphoenolpyruvate carboxykinase; PpdK, pyruvate phosphate dikinase; EDP, Entner–Doudoroff pathway; PPP, pentose phosphate pathway; TCA, tricarboxylic acid cycle; GC, glyoxylate bypass. Asterisks mark substrates in the mGSM. The functionality of pathways represented as discontinuous lines varies depending on the Brucella species and biovar [, –, ].

Automatic matches of the figure's words to Homo sapiens gene names (unchecked): RASA1, PAEP, GC
